Reaction: H2O + 5,10-Methylenetetrahydrofolate + 2-Oxopentanoate <-> 5,6,7,8-Tetrahydrofolate + 3-Hydroxymethyl-2-oxopentanoic acid (SABIO-RK)

Escherichia coli: 3-methyl-2-oxobutanoate hydroxymethyltransferase (EC 2.1.2.11), panB (P31057). Source: Ketopantoate hydroxymethyltransferase. II. Physical, catalytic, and regulatory properties (PMID 6463).
  5,10-Methylenetetrahydrofolate + H2O + 2-Oxopentanoate => 3-Hydroxymethyl-2-oxopentanoic acid + 5,6,7,8-Tetrahydrofolate; pH 6.8, 37 °C; concentration(Formaldehyde) 0.0005 M, concentration(5,6,7,8-Tetrahydrofolate) 0.0005 M, Km(2-Oxopentanoate) 0.025 M, Vmax 3.333e-05 mol s^-1 g^-1